Compound: [Fe-S] cluster scaffold protein
KEGG compound C22155

[Reactions]
  [Protein]-N6-(octanoyl)-L-lysine + [Fe-S] cluster scaffold protein carrying a [4Fe-4S]2+ cluster + 2 S-Adenosyl-L-methionine + 2 Reduced [2Fe-2S] ferredoxin + 8 H+ <=> [Protein]-N6-[(R)-dihydrolipoyl]-L-lysine + [Fe-S] cluster scaffold protein + 2 Hydrogen sulfide + 4 Fe2+ + 2 L-Methionine + 2 5'-Deoxyadenosine + 2 Oxidized [2Fe-2S] ferredoxin (R07767, EC 2.8.1.8)
  [Lipoyl-carrier protein E2]-N6-octanoyl-L-lysine + [Fe-S] cluster scaffold protein carrying a [4Fe-4S]2+ cluster + 2 S-Adenosyl-L-methionine + 2 Reduced [2Fe-2S] ferredoxin + 8 H+ <=> Enzyme N6-(dihydrolipoyl)lysine + [Fe-S] cluster scaffold protein + 2 Hydrogen sulfide + 4 Fe2+ + 2 L-Methionine + 2 5'-Deoxyadenosine + 2 Oxidized [2Fe-2S] ferredoxin (R12423, EC 2.8.1.8)
  [Glycine cleavage system H]-N6-octanoyl-L-lysine + [Fe-S] cluster scaffold protein carrying a [4Fe-4S]2+ cluster + 2 S-Adenosyl-L-methionine + 2 Reduced [2Fe-2S] ferredoxin + 8 H+ <=> Dihydrolipoylprotein + [Fe-S] cluster scaffold protein + 2 Hydrogen sulfide + 4 Fe2+ + 2 L-Methionine + 2 5'-Deoxyadenosine + 2 Oxidized [2Fe-2S] ferredoxin (R12424, EC 2.8.1.8)

[Comment]
  Generic compound in reaction hierarchy

[Cross-references]
  PubChem: 405226346
